Automatic matches of the figure's words to Homo sapiens gene names (unchecked): STAT5B, MTOR, STAT1, STAT2, TF, STAT3, STAT5A, STAT4, STAT6

Caption: Proposed model for potential competition for the use of the mTOR pathway between interferons (IFNs) and oncogenic signals/growth factors (OS/GFs) for transcription of genes and mRNA translation/protein expression of products that account for distinct and opposing biological responses. In the case of the Type I IFN receptor there is also documented cross-regulation of STAT-pathways by mTORC2-dependent phosphorylation of STAT1 and STAT2, although the intermediate kinases and specific pathways involved remain to be identified. Abbreviations: ISG, IFN-stimulated genes; MG, mitogenic genes; TF, transcription factors.
Paper: Intersection of mTOR and STAT signaling in immunity. Diana Saleiro, et al. Trends Immunol. ;36(1):21-29. PMC4297313, Figure 4
Pathway figure: Intersection of mTOR and STAT signaling in immunity
